EC 3.1.3.4: phosphatidate phosphatase (BRENDA) (part 1 of 14)
Reaction: a 1,2-diacylglycerol 3-phosphate + H2O = a 1,2-diacyl-sn-glycerol + phosphate
Class: phosphatidate phosphatase
KEGG pathways: Aminobenzoate degradation; Biosynthesis of secondary metabolites; Ether lipid metabolism; Glycerolipid metabolism; Glycerophospholipid metabolism; Microbial metabolism in diverse environments; Sphingolipid metabolism; Starch and sucrose metabolism
MetaCyc pathways: 1,3-propanediol biosynthesis (engineered); 2-arachidonoylglycerol biosynthesis; anandamide biosynthesis I; anandamide biosynthesis II; ceramide and sphingolipid recycling and degradation (yeast); diacylglycerol and triacylglycerol biosynthesis; gluconeogenesis III; palmitoyl ethanolamide biosynthesis; phosphatidate metabolism, as a signaling molecule; plasmalogen biosynthesis I (aerobic); sphingosine and sphingosine-1-phosphate metabolism; stigma estolide biosynthesis
BRENDA pathways: degradation of aromatic, nitrogen containing compounds; sphingosine metabolism

Protein:
- Rattus norvegicus, Bos taurus, Saccharomyces cerevisiae, Spinacia oleracea, Sus scrofa, Escherichia coli, Mesocricetus auratus, Homo sapiens, Arachis hypogaea, Vicia faba, Vigna radiata, Mus musculus, Drosophila melanogaster, Cavia porcellus, Cricetulus griseus, Caenorhabditis elegans, Arabidopsis thaliana, Saccharomyces cerevisiae W303-1A, Momordica charantia, Candida albicans, Tetrahymena thermophila, Tetrahymena thermophila B2086, Tetrahymena thermophila CU428, Yarrowia lipolytica, Yarrowia lipolytica Po1g [Berglund 1989, Martin 1987, Wells 1986, Pasquare de Garcia 1986, Dunlop 1985, Ide 1985, Walton 1984, Hosaka 1984, Jamdar 1984, Butterwith 1984, Joyard 1979, Block 1983, Jamdar 1983, Casola 1981, Yeung 1979, Casola 1979, Spitzer 1978, Ravinuthala 1978, Bowley 1977, Carman 1997, Hosaka 1975, Meban 1972, Roberts 1998, Jamdar 1994, Balboa 1998]
- further papers [Kai 1997, Waggoner 1995, Kanoh 1992, Taylor 1993, Schoonderwoerd 1990, Day 1993, Martin 1991, Morlock 1991, Pasquare 1993, Humble 1991, Kocsis 1996, Fleming 1995, English 1997, Malherbe 1995, Pasquare 2000, Zhang 2000, Ishikawa 2000, Rahman 2002, Fuentes 2003, Elabbadi 2002, Wu 2000, Burnett 2004, Yue 2004, Han 2006, Brindley 2004]
- further papers [Pasquare 2004, Pyne 2004, Mechtcheriakova 2007, Kai 2006, Grkovich 2006, Pilquil 2006, Morris 2006, Han 2007, Albert 2008, McDermott 2006, Kim 2007, Long 2008, Theofilopoulos 2008, Grkovich 2009, Grimsey 2008, Reue 2008, Bou Khalil 2009, Pasquare 2008, Ong 2008, Havriluk 2008, Higashida 2008, Brindley 2009a, Pyne 2009, Mlinar 2008, Koh 2008]
- further papers [Ishimoto 2009, Donkor 2009, Peterfy 2010, Golden 2009, Zhang 2008b, Reue 2009, Brindley 2009b, Humtsoe 2010, Kim 2010, Liu 2009, Nakamura 2009, Siniossoglou 2009, Bou Khalil 2010, Renault 2010, Wang 2011, Fakas 2011, Ren 2010, Chatterjee 2011, Eastmond 2011, Karanasios 2010, Dubots 2014, Cao 2014, Carman 2018, Wang 2019, Mu 2019]
- further papers [Carman 2009b, Han 2017, Carman 2019a, Pillai 2017, Carman 2019b, Mingorance 2018, Hardman 2017, Hardman 2018]
- 2 different phosphatidate phosphatidases: PAP-1 and PAP-2; Rattus norvegicus [Nanjundan 2000]
- A; Acholeplasma laidlawii, Acholeplasma laidlawii A [Berg 1997]
- C57BL/6J and ob/ob mice; Mus musculus [Zhang 2008b]
- C57BL/6J mice; Mus musculus, Mus musculus C57/BL6J [Donkor 2009]
- a single lipin homolog, Smp2; Saccharomyces cerevisiae [Donkor 2007]
- cv. 1183; Vigna unguiculata [Franca 2008]
- ecotype Columbia-0; Arabidopsis thaliana [Paradis 2011]
- gene DPP1; Saccharomyces cerevisiae, Saccharomyces cerevisiae W303-1A [Han 2004]
- gene Iaza or Iazaro; Drosophila melanogaster [Garcia-Murillas 2006]
- gene LIPIN1; Mus musculus [Ryu 2009]
- gene LPP1; Saccharomyces cerevisiae [Oshiro 2003]
- gene PAH1, formerly SMP2; Saccharomyces cerevisiae [Carman 2009a]
- gene PAP2a; Homo sapiens [Ishida 2007]
- gene laza; Drosophila melanogaster [Kwon 2006]
- gene llp1; Saccharomyces cerevisiae [Carman 2007]
- genes Lpin1 and Lpin2; Mus musculus [Gropler 2009]
- genes Lpin1, Lpin2, and Lpin3; Homo sapiens, Mus musculus [Carman 2009a]
- genes Wun and Wun2; Drosophila melanogaster [Brindley 2004]
- isozyme LPP-1; Mus musculus [Long 2006]
- isozyme PAP-2; isozymes PAP-1 and PAP-2; Rattus norvegicus [Burgdorf 2008]
- isozymes LPP1, LPP-2, and LPP-3; Canis lupus familiaris, Homo sapiens, Mus musculus, Rattus norvegicus [Pyne 2005]
- isozymes LPP1-3; Homo sapiens [Long 2005]
- isozymes LPP1-3, several splicing variants of LPP1; Homo sapiens, Mus musculus, Rattus norvegicus [Pyne 2004]
- isozymes PAP-1 and PAP-2; Homo sapiens [Burgdorf 2008]
- isozymes PAP1 and PAP2, encoded by genes PAH1, formerly known as SMP2, and DPP1 and LPP1, respectively; Saccharomyces cerevisiae [Carman 2006]
- male C57BL/6 mice; Mus musculus [Han 2010]
- nondiabetic C57BL6 and CD-1 mice, and diabetic NOD mice and Pd-NOD mice, gene lipin1; Mus musculus [Gowri 2007]
- phenotype DS1; Nicotiana benthamiana [Nakano 2015]
- several isozymes, e.g. isozyme PAP2A, i.e. LPP-1; Mus musculus [Brindley 2004]
- several strains, isozyme PAH1; Saccharomyces cerevisiae [Han 2006]
- several strains, overview; Saccharomyces cerevisiae [O'Hara 2006]
- three lipins, C57BL/6J and BALB/cByJ-Lpin1+/fld mice; Mus musculus [Donkor 2007]
- two genes DPP1 and LPP1 encode Mg2+-independent phosphatidic acid phosphatase activities; Saccharomyces cerevisiae [Furneisen 2000]
- A0A0A7H6F4, A0A0A7H9C0, A0A0A7H9U0; Eimeria tenella [Guo 2015]
- B7STY8; Sus scrofa [Wang 2010]
- lpin-1 (Q9XXT5); Caenorhabditis elegans [Gorjanacz 2009]
- LPIN1 (Q14693); Homo sapiens [Grimsey 2008, Kok 2014]
- Lpin1 (Q91ZP3) (Lpin1 (Q91ZP3): heterozygous BALB/cByJ-fld/+ mice); Mus musculus [Harris 2007]
- PAH1 (P32567); Saccharomyces cerevisiae, Saccharomyces cerevisiae W303-1A [Choi 2012, Pascual 2013, Su 2014, Pascual 2014, Jin 2015, Park 2017]

References:
[Berglund 1989] Berglund, L.; Björkhem, I.; Angelin, B.; Einarsson, K. Activation of rat liver cytosolic phosphatidic acid phosphatase by nucleoside diphosphates (1989), Biochim. Biophys. Acta, 1002, 382-387.
[Martin 1987] Martin, A.; Hales, P.; Brindley, D.N. A rapid assay for measuring the activity and the Mg2+ and Ca2+ requirements of phosphatidate phosphohydrolase in cytosolic and microsomal fractions of rat liver (1987), Biochem. J., 245, 347-355.
[Wells 1986] Wells, G.N.; Osborne, L.J.; Jamdar, S.C Isolation and characterization of multiple forms of Mg2+-dependent phosphatidate phosphohydrolase from rat adipose cytosol (1986), Biochim. Biophys. Acta, 878, 225-237.
[Pasquare de Garcia 1986] Pasquare de Garcia, S.J.; Giusto, N.M. Phosphatidate phosphatase activity in isolated rod outer segment from bovine retina (1986), Biochim. Biophys. Acta, 875, 195-202.
[Dunlop 1985] Dunlop, M.; Larkins, R.G. Presence of membrane-associated phosphatidate phosphohydrolase activity in cultured islets and its stimulation by glucose (1985), FEBS Lett., 193, 231-235.
[Ide 1985] Ide, H.; Nakazawa, Y. Phosphatidate phosphatase in rat liver: the relationship between the activities with membrane-bound phosphatidate and aqueous dispersion of phosphatidate (1985), J. Biochem., 97, 45-54.
[Walton 1984] Walton, P.A.; Possmeyer, F. The role of Mg2+-dependent phosphatidate phosphohydrolase in pulmonary glycerolipid biosynthesis (1984), Biochim. Biophys. Acta, 796, 364-372.
[Hosaka 1984] Hosaka, K.; Yamashita, S. Partial purification and properties of phosphatidate phosphatase in Saccharomyces cerevisiae (1984), Biochim. Biophys. Acta, 796, 102-109.
[Jamdar 1984] Jamdar, S.C.; Osborne, L.J.; Wells, G.N. Glycerolipid biosynthesis in rat adipose tissue 12. Properties of Mg2+-dependent and -independent phosphatidate phosphohydrolase (1984), Arch. Biochem. Biophys., 233, 370-377.
[Butterwith 1984] Butterwith, S.C.; Hopewell, R.; Brindley, D.N. Partial purification and characterization of the soluble phosphatidate phosphohydrolase of rat liver (1984), Biochem. J., 220, 825-833.
[Joyard 1979] Joyard, J.; Douce, R. Characterization of phosphatidate phosphohydrolase activity associated with chloroplast envelope membranes (1979), FEBS Lett., 102, 147-150.
[Block 1983] Block, M.A.; Dorne, A.J.; Joyard, J.; Douce, R. The phosphatidic acid phosphatase of the chloroplast envelope is located on the inner envelope membrane (1983), FEBS Lett., 164, 111-115.
[Jamdar 1983] Jamdar, S.C.; Osborne, L.J. Glycerolipid biosynthesis in rat adipose tissue. 11. Effects of polyamines on Mg2+-dependent phosphatidate phosphohydrolase (1983), Biochim. Biophys. Acta, 752, 79-88.
[Casola 1981] Casola, P.G.; Possmayer, F. Separation and characterization of the membrane-bound and aqueously dispersed phosphatidate phosphatidic acid phosphohydrolase activities in rat lung (1981), Biochim. Biophys. Acta, 664, 298-315.
[Yeung 1979] Yeung, A.; Casola, P.G.; Wong, C.; Fellows, J.F.; Possmayer, F. Pulmonary phosphatidic acid phosphatase. A comparative study of the aqueously dispersed phosphatidate-dependent and membrane-bound phosphatidate-dependent phosphatidic acid phosphatase activities of rat lung (1979), Biochim. Biophys. Acta, 574, 226-239.
[Casola 1979] Casola, P.G.; Possmayer, F. Pulmonary phosphatidic acid phosphatase. Properties of membrane-bound phosphatidate-dependent phosphatidic acid phosphatase in rat lung (1979), Biochim. Biophys. Acta, 574, 212-225.
[Spitzer 1978] Spitzer, H.L.; Johnston, J.M. Characterization of phosphatidate phosphohydrolase activity associated with isolated lamellar bodies (1978), Biochim. Biophys. Acta, 531, 275-285.
[Ravinuthala 1978] Ravinuthala, H.R.; Miller, J.C.; Weinhold, P.A. Phosphatidate phosphatase: activity and properties in fetal and adult rat lung (1978), Biochim. Biophys. Acta, 530, 347-356.
[Bowley 1977] Bowley, M.; Cooling, J.; Burditt, S.L.; Brindley, D.N. The effects of amphiphilic cationic drugs and inorganic cations on the activity of phosphatidate phosphohydrolase (1977), Biochem. J., 165, 447-454.
[Carman 1997] Carman, G.M. Phosphatidate phosphatases and diacylglycerol pyrophosphate phosphatases in Saccharomyces cerevisiae and Escherichia coli (1997), Biochim. Biophys. Acta, 1348, 45-55.
[Hosaka 1975] Hosaka, K.; Yamashita, S.; Numa, S. Partial purification, properties, and subcellular distribution of rat liver phosphatidate phosphatase (1975), J. Biochem., 77, 501-509.
[Meban 1972] Meban, C. Localization of phosphatidic acid phosphatase activity in granular pneumocytes (1972), J. Cell Biol., 53, 249-252.
[Roberts 1998] Roberts, R.; Sciorra, V.A.; Morris, A.J. Human type 2 phosphatidic acid phosphohydrolases. Substrate specificity of the type 2a, 2b, and 2c enzymes and cell surface activity of the 2a isoform (1998), J. Biol. Chem., 273, 22059-22067.
[Jamdar 1994] Jamdar, S.C.; Cao, W.F. Properties of phosphatidate phosphohydrolase in rat adipose tissue (1994), Biochem. J., 301, 793-799.
[Balboa 1998] Balboa, M.A.; Balsinde, J.; Dennis, E.A. Involvement of phosphatidate phosphohydrolase in arachidonic acid mobilization in human amniotic WISH cells (1998), J. Biol. Chem., 273, 7684-7690.
[Kai 1997] Kai, M.; Wada, I.; Imai, S.; Sakane, F.; Kanoh, H. Cloning and characterization of two human isozymes of Mg2+-independent phosphatidic acid phosphatase (1997), J. Biol. Chem., 272, 24572-24578.
[Waggoner 1995] Waggoner, D.W.; Martin, A.; Dewald, J.; Gomez-Munoz, A.; Brindley, D.N. Purification and characterization of a novel plasma membrane phosphatidate phosphohydrolase from rat liver (1995), J. Biol. Chem., 270, 19422-19429.
[Kanoh 1992] Kanoh, H.; Imai, S.; Yamada, K.; Sakane, F. Purification and properties of phosphatidic acid phosphatase from porcine thymus membranes (1992), J. Biol. Chem., 267, 25309-25314.
[Taylor 1993] Taylor, G.S.; Ladd, A.; James, J.; Greene, B.; English, D. Characterization of phosphatidic acid phosphohydrolase in neutrophil subcellular fractions (1993), Biochim. Biophys. Acta, 1175, 219-224.
[Schoonderwoerd 1990] Schoonderwoerd, K.; Broekhoven-Schokker, S.; Hulsmann, W.C.; Stam, H. Properties of phosphatidate phosphohydrolase and diacylglycerol acyltransferase activities in the isolated rat heart (1990), Biochem. J., 268, 487-492.
[Day 1993] Day, C.P.; Burt, A.D.; Brown, A.S.M.; Bennett, M.K.; Farrell, D.J.; James, O.F.W.; Yeaman, S.J. Plasma membrane form of phosphatidate phosphohydrolase: a possible role in signal transduction during liver fibrogenesis (1993), Clin. Sci., 85, 281-287.
[Martin 1991] Martin, A.; Gomez-Munoz, A.; Jamal, Z.; Brindley, D.N. Characterization and assay of phosphatidate phosphatase (1991), Methods Enzymol., 197, 553-563.
[Berg 1997] Berg, S.; Wieslander, A. Purification of a phosphatase which hydrolyzes phosphatidic acid, a key intermediate in glucolipid synthesis in Acholeplasma laidlawii A membranes (1997), Biochim. Biophys. Acta, 1330, 225-232.
[Morlock 1991] Morlock, K.R.; McLaughlin, J.J.; Lin, Y.P.; Carman, G.M. Phosphatidate phosphatase from Saccharomyces cerevisiae. Isolation of 45- and 104-kDa forms of the enzyme that are differentially regulated by inositol (1991), J. Biol. Chem., 266, 3586-3593.
[Pasquare 1993] Pasquare, S.J.; Giusto, N.M. Differential properties of phosphatidate phosphohydrolase and diacylglyceride lipase activities in retinal subcellular fractions and rod outer segments (1993), Comp. Biochem. Physiol. B, 104, 141-148.
[Humble 1991] Humble, E.; Berglund, L. Stimulation and inhibition of the activity of rat liver cytosolic phosphatidate phosphohydrolase by various phospholipids (1991), J. Lipid Res., 32, 1869-1873.
[Kocsis 1996] Kocsis, M.G.; Weselake, R.J. Phosphatidate phosphatases of mammals, yeast, and higher plants (1996), Lipids, 31, 785-802.
[Fleming 1995] Fleming, I.N.; Yeaman, S.J. Purification and characterization of N-ethylmaleimide-insensitive phosphatidic acid phosphohydrolase (PAP2) from rat liver (1995), Biochem. J., 308, 983-989.
[English 1997] English, D.; Martin, M.; Harvea, K.A.; Akard, L.P.; Allen, R.; Widlanski, T.S.; Garcia, J.G.; Siddiqui, R.A. Characterization and purification of neutrophil ecto-phosphatidic acid phosphohydrolase (1997), Biochem. J., 324, 941-950.
[Malherbe 1995] Malherbe, A.; Block, M.A.; Douce, R.; Joyard, J. Solubilization and biochemical properties of phosphatidate phosphatase from spinach chloroplast envelope membranes (1995), Plant Physiol. Biochem., 33, 149-161.
[Pasquare 2000] Pasquare, S.J.; Salvador, G.A.; Roque, M.E.; Giusto, N.M. Effect of light on phosphatidate phosphohydrolase activity of retina rod outer segments: the role of transducin (2000), Arch. Biochem. Biophys., 379, 299-306.
[Zhang 2000] Zhang, Q.X.; Pilquil, C.S.; Dewald, J.; Berthiaume, L.G.; Brindley, D.N. Identification of structurally important domains of lipid phosphate phosphatase-1: implications for its sites of action (2000), Biochem. J., 345, 181-184.
[Furneisen 2000] Furneisen, J.M.; Carman, G.M. Enzymological properties of the LPP1-encoded lipid phosphatase from Saccharomyces cerevisiae (2000), Biochim. Biophys. Acta, 1484, 71-82.
[Nanjundan 2000] Nanjundan, M.; Possmayer, F. Characterization of the pulmonary N-ethylmaleimide-insensitive phosphatidate phosphohydrolase (2000), Exp. Lung Res., 26, 361-381.
[Ishikawa 2000] Ishikawa, T.; Kai, M.; Wada, I.; Kanoh, H. Cell surface activities of the human type 2b phosphatidic acid phosphatase (2000), J. Biochem., 127, 645-651.
[Rahman 2002] Rahman, S.M.; Huda, M.N.; Uddin, M.N.; Akhteruzzaman, S. Short-term administration of conjugated linoleic acid reduces liver triglyceride concentration and phosphatidate phosphohydrolase activity in OLETF rats (2002), J. Biochem. Mol. Biol., 35, 494-497.
[Fuentes 2003] Fuentes, L.; Perez, R.; Nieto, M.L.; Balsinde, J.; Balboa, M.A. Bromoenol lactone promotes cell death by a mechanism involving phosphatidate phosphohydrolase-1 rather than calcium-independent phospholipase A2 (2003), J. Biol. Chem., 278, 44683-44690.
[Elabbadi 2002] Elabbadi, N.; Day, C.P.; Virden, R.; Yeaman, S.J. Regulation of phosphatidic acid phosphohydrolase 1 by fatty acids (2002), Lipids, 37, 69-73.
[Wu 2000] Wu, W.I.; Carman, G.M. Kinetic analysis of sphingoid base inhibition of yeast phosphatidate phosphatase (2000), Methods Enzymol., 312, 373-380.
[Long 2005] Long, J.; Darroch, P.; Wan, K.F.; Kong, K.C.; Ktistakis, N.; Pyne, N.J.; Pyne, S. Regulation of cell survival by lipid phosphate phosphatases involves the modulation of intracellular phosphatidic acid and sphingosine 1-phosphate pools (2005), Biochem. J., 391, 25-32.
[Long 2006] Long, J.S.; Yokoyama, K.; Tigyi, G.; Pyne, N.J.; Pyne, S. Lipid phosphate phosphatase-1 regulates lysophosphatidic acid- and platelet-derived-growth-factor-induced cell migration (2006), Biochem. J., 394, 495-500.
[Pyne 2005] Pyne, S.; Long, J.S.; Ktistakis, N.T.; Pyne, N.J. Lipid phosphate phosphatases and lipid phosphate signalling (2005), Biochem. Soc. Trans., 33, 1370-1374.
[Burnett 2004] Burnett, C.; Makridou, P.; Hewlett, L.; Howard, K. Lipid phosphate phosphatases dimerise, but this interaction is not required for in vivo activity (2004), BMC Biochem., 5, 2.
[Yue 2004] Yue, J.; Yokoyama, K.; Balazs, L.; Baker, D.L.; Smalley, D.; Pilquil, C.; Brindley, D.N.; Tigyi, G. Mice with transgenic overexpression of lipid phosphate phosphatase-1 display multiple organotypic deficits without alteration in circulating lysophosphatidate level (2004), Cell. Signal., 16, 385-399.
[Han 2006] Han, G.S.; Wu, W.I.; Carman, G.M. The Saccharomyces cerevisiae lipin homologue is a Mg2+-dependent phosphatidate phosphatase enzyme (2006), J. Biol. Chem., 281, 9210-9218.
[Brindley 2004] Brindley, D.N. Lipid phosphate phosphatases and related proteins: signaling functions in development, cell division, and cancer (2004), J. Cell. Biochem., 92, 900-912.
[Pasquare 2004] Pasquare, S.J.; Salvador, G.A.; Giusto, N.M. Phospholipase D and phosphatidate phosphohydrolase activities in rat cerebellum during aging (2004), Lipids, 39, 553-560.
[Garcia-Murillas 2006] Garcia-Murillas, I.; Pettitt, T.; Macdonald, E.; Okkenhaug, H.; Georgiev, P.; Trivedi, D.; Hassan, B.; Wakelam, M.; Raghu, P. Iazaro encodes a lipid phosphate phosphohydrolase that regulates phosphatidylinositol turnover during Drosophila phototransduction (2006), Neuron, 49, 533-546.
[Pyne 2004] Pyne, S.; Kong, K.C.; Darroch, P.I. Lysophosphatidic acid and sphingosine 1-phosphate biology: the role of lipid phosphate phosphatases (2004), Semin. Cell Dev. Biol., 15, 491-501.
[Burgdorf 2008] Burgdorf, C.; Prey, A.; Richardt, G.; Kurz, T. A HPLC-fluorescence detection method for determination of phosphatidic acid phosphohydrolase activity: application in human myocardium (2008), Anal. Biochem., 374, 291-297.
[Ishida 2007] Ishida, T.; Iwai, A.; Hijikata, M.; Shimotohno, K. The expression of phosphatidic acid phosphatase 2a, which hydrolyzes lipids to generate diacylglycerol, is regulated by p73, a member of the p53 family (2007), Biochem. Biophys. Res. Commun., 353, 74-79.
[Oshiro 2003] Oshiro, J.; Han, G.S.; Carman, G.M. Diacylglycerol pyrophosphate phosphatase in Saccharomyces cerevisiae (2003), Biochim. Biophys. Acta, 1635, 1-9.
[Kwon 2006] Kwon, Y.; Montell, C. Dependence on the Lazaro phosphatidic acid phosphatase for the maximum light response (2006), Curr. Biol., 16, 723-729.
[Gowri 2007] Gowri, P.M.; Sengupta, S.; Bertera, S.; Katzenellenbogen, B.S. Lipin1 regulation by estrogen in uterus and liver: implications for diabetes and fertility (2007), Endocrinology, 148, 3685-3693.
[Mechtcheriakova 2007] Mechtcheriakova, D.; Wlachos, A.; Sobanov, J.; Bornancin, F.; Zlabinger, G.; Baumruker, T.; Billich, A. FTY720-phosphate is dephosphorylated by lipid phosphate phosphatase 3 (2007), FEBS Lett., 581, 3063-3068.
[Kai 2006] Kai, M.; Sakane, F.; Jia, Y.; Imai, S.; Yasuda, S.; Kanoh, H. Lipid phosphate phosphatases 1 and 3 are localized in distinct lipid rafts (2006), J. Biochem., 140, 677-686.
[Han 2004] Han, G.S.; Johnston, C.N.; Carman, G.M. Vacuole membrane topography of the DPP1-encoded diacylglycerol pyrophosphate phosphatase catalytic site from Saccharomyces cerevisiae (2004), J. Biol. Chem., 279, 5338-5345.
[Grkovich 2006] Grkovich, A.; Johnson, C.A.; Buczynski, M.W.; Dennis, E.A. Lipopolysaccharide-induced cyclooxygenase-2 expression in human U937 macrophages is phosphatidic acid phosphohydrolase-1-dependent (2006), J. Biol. Chem., 281, 32978-32987.
[O'Hara 2006] O'Hara, L.; Han, G.S.; Peak-Chew, S.; Grimsey, N.; Carman, G.M.; Siniossoglou, S. Control of phospholipid synthesis by phosphorylation of the yeast lipin Pah1p/Smp2p Mg2+-dependent phosphatidate phosphatase (2006), J. Biol. Chem., 281, 34537-34548.
[Pilquil 2006] Pilquil, C.; Dewald, J.; Cherney, A.; Gorshkova, I.; Tigyi, G.; English, D.; Natarajan, V.; Brindley, D.N. Lipid phosphate phosphatase-1 regulates lysophosphatidate-induced fibroblast migration by controlling phospholipase D2-dependent phosphatidate generation (2006), J. Biol. Chem., 281, 38418-38429.
[Morris 2006] Morris, K.E.; Schang, L.M.; Brindley, D.N. Lipid phosphate phosphatase-2 activity regulates S-phase entry of the cell cycle in Rat2 fibroblasts (2006), J. Biol. Chem., 281, 9297-9306.
[Harris 2007] Harris, T.E.; Huffman, T.A.; Chi, A.; Shabanowitz, J.; Hunt, D.F.; Kumar, A.; Lawrence, J.C. Insulin controls subcellular localization and multisite phosphorylation of the phosphatidic acid phosphatase, lipin 1 (2007), J. Biol. Chem., 282, 277-286.
[Donkor 2007] Donkor, J.; Sariahmetoglu, M.; Dewald, J.; Brindley, D.N.; Reue, K. Three mammalian lipins act as phosphatidate phosphatases with distinct tissue expression patterns (2007), J. Biol. Chem., 282, 3450-3457.
[Han 2007] Han, G.S.; Siniossoglou, S.; Carman, G.M. The cellular functions of the yeast lipin homolog PAH1p are dependent on its phosphatidate phosphatase activity (2007), J. Biol. Chem., 282, 37026-37035.
[Albert 2008] Albert, D.; Pergola, C.; Koeberle, A.; Dodt, G.; Steinhilber, D.; Werz, O. The role of diacylglyceride generation by phospholipase D and phosphatidic acid phosphatase in the activation of 5-lipoxygenase in polymorphonuclear leukocytes (2008), J. Leukoc. Biol., 83, 1019-1027.
[McDermott 2006] McDermott, M.I.; Sigal, Y.J.; Crump, J.S.; Morris, A.J. Enzymatic analysis of lipid phosphate phosphatases (2006), Methods, 39, 169-179.
[Carman 2007] Carman, G.M.; Wu, W.I. Lipid phosphate phosphatases from Saccharomyces cerevisiae (2007), Methods Enzymol., 434, 305-315.
[Kim 2007] Kim, Y.; Gentry, M.S.; Harris, T.E.; Wiley, S.E.; Lawrence, J.C.; Dixon, J.E. A conserved phosphatase cascade that regulates nuclear membrane biogenesis (2007), Proc. Natl. Acad. Sci. USA, 104, 6596-6601.
[Carman 2006] Carman, G.M.; Han, G.S. Roles of phosphatidate phosphatase enzymes in lipid metabolism (2006), Trends Biochem. Sci., 31, 694-699.
[Long 2008] Long, J.S.; Pyne, N.J.; Pyne, S. Lipid phosphate phosphatases form homo- and hetero-oligomers: catalytic competency, subcellular distribution and function (2008), Biochem. J., 411, 371-377.
[Theofilopoulos 2008] Theofilopoulos, S.; Lykidis, A.; Leondaritis, G.; Mangoura, D. Novel function of the human presqualene diphosphate phosphatase as a type II phosphatidate phosphatase in phosphatidylcholine and triacylglyceride biosynthesis pathways (2008), Biochim. Biophys. Acta, 1781, 731-742.
[Grkovich 2009] Grkovich, A.; Armando, A.; Quehenberger, O.; Dennis, E.A. TLR-4 mediated group IVA phospholipase A2 activation is phosphatidic acid phosphohydrolase 1 and protein kinase C dependent (2009), Biochim. Biophys. Acta, 1791, 975-982.
[Ryu 2009] Ryu, D.; Oh, K.J.; Jo, H.Y.; Hedrick, S.; Kim, Y.N.; Hwang, Y.J.; Park, T.S.; Han, J.S.; Choi, C.S.; Montminy, M.; Koo, S.H. TORC2 regulates hepatic insulin signaling via a mammalian phosphatidic acid phosphatase, LIPIN1 (2009), Cell Metab., 9, 240-251.
[Grimsey 2008] Grimsey, N.; Han, G.S.; OHara, L.; Rochford, J.J.; Carman, G.M.; Siniossoglou, S. Temporal and spatial regulation of the phosphatidate phosphatases lipin 1 and 2 (2008), J. Biol. Chem., 283, 29166-29174.
[Carman 2009a] Carman, G.M.; Han, G. Phosphatidic acid phosphatase, a key enzyme in the regulation of lipid synthesis (2009), J. Biol. Chem., 284, 2593-2597.
[Gropler 2009] Gropler, M.C.; Harris, T.E.; Hall, A.M.; Wolins, N.E.; Gross, R.W.; Han, X.; Chen, Z.; Finck, B.N. Lipin 2 is a liver-enriched phosphatidate phosphohydrolase enzyme that is dynamically regulated by fasting and obesity in mice (2009), J. Biol. Chem., 284, 6763-6772.
[Reue 2008] Reue, K.; Brindley, D.N. Thematic Review Series: Glycerolipids. Multiple roles for lipins/phosphatidate phosphatase enzymes in lipid metabolism (2008), J. Lipid Res., 49, 2493-2503.
[Bou Khalil 2009] Bou Khalil, M.; Sundaram, M.; Zhang, H.Y.; Links, P.H.; Raven, J.F.; Manmontri, B.; Sariahmetoglu, M.; Tran, K.; Reue, K.; Brindley, D.N.; Yao, Z. The level and compartmentalization of phosphatidate phosphatase-1 (lipin-1) control the assembly and secretion of hepatic VLDL (2009), J. Lipid Res., 50, 47-58.
[Pasquare 2008] Pasquare, S.J.; Salvador, G.A.; Giusto, N.M. Involvement of lysophosphatidic acid, sphingosine 1-phosphate and ceramide 1-phosphate in the metabolization of phosphatidic acid by lipid phosphate phosphatases in bovine rod outer segments (2008), Neurochem. Res., 33, 1205-1215.
[Franca 2008] Franca, M.G.; Matos, A.R.; Darcy-Lameta, A.; Passaquet, C.; Lichtle, C.; Zuily-Fodil, Y.; Pham-Thi, A.T. Cloning and characterization of drought-stimulated phosphatidic acid phosphatase genes from Vigna unguiculata (2008), Plant Physiol. Biochem., 46, 1093-1100.
[Ong 2008] Ong, K.L.; Leung, R.Y.; Wong, L.Y.; Cherny, S.S.; Sham, P.C.; Lam, T.H.; Lam, K.S.; Cheung, B.M. Association of a polymorphism in the lipin 1 gene with systolic blood pressure in men (2008), Am. J. Hypertens., 21, 539-545.
[Havriluk 2008] Havriluk, T.; Lozy, F.; Siniossoglou, S.; Carman, G. Colorimetric determination of pure Mg2+-dependent phosphatidate phosphatase activity (2008), Anal. Biochem., 373, 392-394.
[Higashida 2008] Higashida, K.; Higuchi, M.; Terada, S. Potential role of lipin-1 in exercise-induced mitochondrial biogenesis (2008), Biochem. Biophys. Res. Commun., 374, 587-591.
[Brindley 2009a] Brindley, D.N.; Pilquil, C.; Sariahmetoglu, M.; Reue, K. Phosphatidate degradation: phosphatidate phosphatases (lipins) and lipid phosphate phosphatases (2009), Biochim. Biophys. Acta, 1791, 956-961.
[Pyne 2009] Pyne, S.; Lee, S.C.; Long, J.; Pyne, N.J. Role of sphingosine kinases and lipid phosphate phosphatases in regulating spatial sphingosine 1-phosphate signalling in health and disease (2009), Cell. Signal., 21, 14-21.
[Mlinar 2008] Mlinar, B.; Pfeifer, M.; Vrtacnik-Bokal, E.; Jensterle, M.; Marc, J. Decreased lipin 1 beta expression in visceral adipose tissue is associated with insulin resistance in polycystic ovary syndrome (2008), Eur. J. Endocrinol., 159, 833-839.
[Koh 2008] Koh, Y.K.; Lee, M.Y.; Kim, J.W.; Kim, M.; Moon, J.S.; Lee, Y.J.; Ahn, Y.H.; Kim, K.S. Lipin1 is a key factor for the maturation and maintenance of adipocytes in the regulatory network with CCAAT/enhancer-binding protein alpha and peroxisome proliferator-activated receptor gamma 2 (2008), J. Biol. Chem., 283, 34896-34906.
[Ishimoto 2009] Ishimoto, K.; Nakamura, H.; Tachibana, K.; Yamasaki, D.; Ota, A.; Hirano, K.; Tanaka, T.; Hamakubo, T.; Sakai, J.; Kodama, T.; Doi, T. Sterol-mediated regulation of human lipin 1 gene expression in hepatoblastoma cells (2009), J. Biol. Chem., 284, 22195-22205.
[Donkor 2009] Donkor, J.; Zhang, P.; Wong, S.; OLoughlin, L.; Dewald, J.; Kok, B.P.; Brindley, D.N.; Reue, K. A conserved serine residue is required for the phosphatidate phosphatase activity but not the transcriptional coactivator functions of lipin-1 and lipin-2 (2009), J. Biol. Chem., 284, 29968-29978.
[Han 2010] Han, G.S.; Carman, G.M. Characterization of the human LPIN1-encoded phosphatidate phosphatase isoforms (2010), J. Biol. Chem., 285, 14628-14638.
[Peterfy 2010] Peterfy, M.; Harris, T.E.; Fujita, N.; Reue, K. Insulin-stimulated interaction with 14-3-3 promotes cytoplasmic localization of lipin-1 in adipocytes (2010), J. Biol. Chem., 285, 3857-3864.
[Gorjanacz 2009] Gorjanacz, M.; Mattaj, I.W. Lipin is required for efficient breakdown of the nuclear envelope in Caenorhabditis elegans (2009), J. Cell Sci., 122, 1963-1969.
[Golden 2009] Golden, A.; Liu, J.; Cohen-Fix, O. Inactivation of the C. elegans lipin homolog leads to ER disorganization and to defects in the breakdown and reassembly of the nuclear envelope (2009), J. Cell Sci., 122, 1970-1978.
[Zhang 2008b] Zhang, P.; OLoughlin, L.; Brindley, D.N.; Reue, K. Regulation of lipin-1 gene expression by glucocorticoids during adipogenesis (2008), J. Lipid Res., 49, 1519-1528.
[Reue 2009] Reue, K.; Dwyer, J.R. Lipin proteins and metabolic homeostasis (2009), J. Lipid Res., 50 Suppl, S109-S114.
[Brindley 2009b] Brindley, D.N.; Pilquil, C. Lipid phosphate phosphatases and signaling (2009), J. Lipid Res., 50 Suppl, S225-S230.
[Wang 2010] Wang, Q.; Ji, C.; Huang, J.; Yang, F.; Zhang, H.; Liu, L.; Yin, J. The mRNA of lipin1 and its isoforms are differently expressed in the longissimus dorsi muscle of obese and lean pigs (2010), Mol. Biol. Rep., 38, 319-325.
[Humtsoe 2010] Humtsoe, J.O.; Liu, M.; Malik, A.B.; Wary, K.K. Lipid phosphate phosphatase 3 stabilization of beta-catenin induces endothelial cell migration and formation of branching point structures (2010), Mol. Cell. Biol., 30, 1593-1606.
[Kim 2010] Kim, H.B.; Kumar, A.; Wang, L.; Liu, G.H.; Keller, S.R.; Lawrence, J.C.; Finck, B.N.; Harris, T.E. Lipin 1 represses NFATc4 transcriptional activity in adipocytes to inhibit secretion of inflammatory factors (2010), Mol. Cell. Biol., 30, 3126-3139.
[Liu 2009] Liu, G.H.; Gerace, L. Sumoylation regulates nuclear localization of lipin-1alpha in neuronal cells (2009), PLoS ONE, 4, e7031.
[Nakamura 2009] Nakamura, Y.; Koizumi, R.; Shui, G.; Shimojima, M.; Wenk, M.R.; Ito, T.; Ohta, H. Arabidopsis lipins mediate eukaryotic pathway of lipid metabolism and cope critically with phosphate starvation (2009), Proc. Natl. Acad. Sci. USA, 106, 20978-20983.
[Siniossoglou 2009] Siniossoglou, S. Lipins, lipids and nuclear envelope structure (2009), Traffic, 10, 1181-1187.
[Bou Khalil 2010] Bou Khalil, M.; Blais, A.; Figeys, D.; Yao, Z. Lipin - The bridge between hepatic glycerolipid biosynthesis and lipoprotein metabolism (2010), Biochim. Biophys. Acta, 1801, 1249-1259.
[Renault 2010] Renault, A.D.; Kunwar, P.S.; Lehmann, R. Lipid phosphate phosphatase activity regulates dispersal and bilateral sorting of embryonic germ cells in Drosophila (2010), Development, 137, 1815-1823.
[Wang 2011] Wang, H.; Zhang, J.; Qiu, W.; Han, G.S.; Carman, G.M.; Adeli, K. Lipin-1gamma isoform is a novel lipid droplet-associated protein highly expressed in the brain (2011), FEBS Lett., 585, 1979-1984.
[Fakas 2011] Fakas, S.; Qiu, Y.; Dixon, J.L.; Han, G.S.; Ruggles, K.V.; Garbarino, J.; Sturley, S.L.; Carman, G.M. Phosphatidate phosphatase activity plays key role in protection against fatty acid-induced toxicity in yeast (2011), J. Biol. Chem., 286, 29074-29085.
[Ren 2010] Ren, H.; Federico, L.; Huang, H.; Sunkara, M.; Drennan, T.; Frohman, M.; Smyth, S.; Morris, A. A phosphatidic acid binding/nuclear localization motif determines lipin1 function in lipid metabolism and adipogenesis (2010), Mol. Biol. Cell, 21, 3171-3181.
[Chatterjee 2011] Chatterjee, I.; Humtsoe, J.O.; Kohler, E.E.; Sorio, C.; Wary, K.K. Lipid phosphate phosphatase-3 regulates tumor growth via beta-catenin and Cyclin-D1 signaling (2011), Mol. Cancer, 10, 51.
[Paradis 2011] Paradis, S.; Villasuso, A.L.; Aguayo, S.S.; Maldiney, R.; Habricot, Y.; Zalejski, C.; Machado, E.; Sotta, B.; Miginiac, E.; Jeannette, E. Arabidopsis thaliana lipid phosphate phosphatase 2 is involved in abscisic acid signalling in leaves (2011), Plant Physiol. Biochem., 49, 357-362.
[Eastmond 2011] Eastmond, P.J.; Quettier, A.L.; Kroon, J.T.; Craddock, C.; Adams, N.; Slabas, A.R. A phosphatidate phosphatase double mutant provides a new insight into plant membrane lipid homeostasis (2011), Plant Signal. Behav., 6, 526-527.
[Karanasios 2010] Karanasios, E.; Han, G.S.; Xu, Z.; Carman, G.M.; Siniossoglou, S. A phosphorylation-regulated amphipathic helix controls the membrane translocation and function of the yeast phosphatidate phosphatase (2010), Proc. Natl. Acad. Sci. USA, 107, 17539-17544.
[Choi 2012] Choi, H.S.; Su, W.M.; Han, G.S.; Plote, D.; Xu, Z.; Carman, G.M. Pho85p-Pho80p phosphorylation of yeast Pah1p phosphatidate phosphatase regulates its activity, location, abundance, and function in lipid metabolism (2012), J. Biol. Chem., 287, 11290-11301.
[Pascual 2013] Pascual, F.; Soto-Cardalda, A.; Carman, G.M. PAH1-encoded phosphatidate phosphatase plays a role in the growth phase- and inositol-mediated regulation of lipid synthesis in Saccharomyces cerevisiae (2013), J. Biol. Chem., 288, 35781-35792.
[Kok 2014] Kok, B.P.; Skene-Arnold, T.D.; Ling, J.; Benesch, M.G.; Dewald, J.; Harris, T.E.; Holmes, C.F.; Brindley, D.N. Conserved residues in the N terminus of lipin-1 are required for binding to protein phosphatase-1c, nuclear translocation, and phosphatidate phosphatase activity (2014), J. Biol. Chem., 289, 10876-10886.
[Su 2014] Su, W.M.; Han, G.S.; Carman, G.M. Cross-talk phosphorylations by protein kinase C and Pho85p-Pho80p protein kinase regulate Pah1p phosphatidate phosphatase abundance in Saccharomyces cerevisiae (2014), J. Biol. Chem., 289, 18818-18830.
[Pascual 2014] Pascual, F.; Hsieh, L.S.; Soto-Cardalda, A.; Carman, G.M. Yeast Pah1p phosphatidate phosphatase is regulated by proteasome-mediated degradation (2014), J. Biol. Chem., 289, 9811-9822.
[Dubots 2014] Dubots, E.; Cottier, S.; Peli-Gulli, M.P.; Jaquenoud, M.; Bontron, S.; Schneiter, R.; De Virgilio, C. TORC1 regulates Pah1 phosphatidate phosphatase activity via the Nem1/Spo7 protein phosphatase complex (2014), PLoS ONE, 9, e104194.
[Cao 2014] Cao, H.; Sethumadhavan, K.; Grimm, C.C.; Ullah, A.H. Characterization of a soluble phosphatidic acid phosphatase in bitter melon (Momordica charantia) (2014), PLoS ONE, 9, e106403.
[Carman 2018] Carman, G.M.; Han, G.S. Phosphatidate phosphatase regulates membrane phospholipid synthesis via phosphatidylserine synthase (2018), Adv. Biol. Regul., 67, 49-58 .
[Wang 2019] Wang, W.; Xin, J.; Yang, X.; Lam, S.; Shui, G.; Wang, Y.; Huang, X. Lipid-gene regulatory network reveals coregulations of triacylglycerol with phosphatidylinositol/lysophosphatidylinositol and with hexosyl-ceramide (2019), Biochim. Biophys. Acta, 1864, 168-180 .
[Mu 2019] Mu, C.; Pan, C.; Han, Q.; Liu, Q.; Wang, Y.; Sang, J. Phosphatidate phosphatase Pah1 has a role in the hyphal growth and virulence of Candida albicans (2019), Fungal Genet. Biol., 124, 47-58 .
[Jin 2015] Jin, H.H.; Jiang, J.G. Phosphatidic acid phosphatase and diacylglycerol acyltransferase potential targets for metabolic engineering of microorganism oil (2015), J. Agric. Food Chem., 63, 3067-3077 .
[Carman 2009b] Carman, G.M.; Han, G.S. Phosphatidic acid phosphatase, a key enzyme in the regulation of lipid synthesis (2009), J. Biol. Chem., 284, 2593-2597 .
[Han 2017] Han, G.S.; Carman, G.M. Yeast PAH1-encoded phosphatidate phosphatase controls the expression of CHO1-encoded phosphatidylserine synthase for membrane phospholipid synthesis (2017), J. Biol. Chem., 292, 13230-13242 .
[Park 2017] Park, Y.; Han, G.S.; Carman, G.M. A conserved tryptophan within the WRDPLVDID domain of yeast Pah1 phosphatidate phosphatase is required for its in vivo function in lipid metabolism (2017), J. Biol. Chem., 292, 19580-19589 .
[Carman 2019a] Carman, G.M. Discoveries of the phosphatidate phosphatase genes in yeast published in the Journal of Biological Chemistry (2019), J. Biol. Chem., 294, 1681-1689 .
[Pillai 2017] Pillai, A.N.; Shukla, S.; Gautam, S.; Rahaman, A. Small phosphatidate phosphatase (TtPAH2) of Tetrahymena complements respiratory function and not membrane biogenesis function of yeast PAH1 (2017), J. Biosci., 42, 613-621 .
[Carman 2019b] Carman, G.M.; Han, G.S. Fat-regulating phosphatidic acid phosphatase a review of its roles and regulation in lipid homeostasis (2019), J. Lipid Res., 60, 2-6 .
[Nakano 2015] Nakano, M.; Yoshioka, H.; Ohnishi, K.; Hikichi, Y.; Kiba, A. Cell death-inducing stresses are required for defense activation in DS1-phosphatidic acid phosphatase-silenced Nicotiana benthamiana (2015), J. Plant Physiol., 184, 15-19 .
[Guo 2015] Guo, A.; Cai, J.; Luo, X.; Zhang, S.; Hou, J.; Li, H.; Cai, X. Cloning and characterization of three Eimeria tenella lipid phosphate phosphatases (2015), PLoS ONE, 10, e122736 .
[Mingorance 2018] Mingorance, L.; Castro, V.; Avila-Perez, G.; Calvo, G.; Rodriguez, M.J.; Carrascosa, J.L.; Perez-Del-Pulgar, S.; Forns, X.; Gastaminza, P. Host phosphatidic acid phosphatase lipin1 is rate limiting for functional hepatitis C virus replicase complex formation (2018), PLoS Pathog., 14, e1007284 .
[Hardman 2017] Hardman, D.; McFalls, D.; Fakas, S. Characterization of phosphatidic acid phosphatase activity in the oleaginous yeast Yarrowia lipolytica and its role in lipid biosynthesis (2017), Yeast, 34, 83-91 .
[Hardman 2018] Hardman, D.; Ukey, R.; Fakas, S. Phosphatidate phosphatase activity is induced during lipogenesis in the oleaginous yeast Yarrowia lipolytica (2018), Yeast, 35, 619-625 .